Polypeptide chain elongation in Chlorobium phaeobacteroides (strain DSM 266 / SMG 266 / 2430)

Class: Protein biosynthesis

Member: Elongation factor P, gene efp (Cpha266_0237), UniProt A1BD27
  Location: Cytoplasm
  Function: Involved in peptide bond synthesis. Stimulates efficient translation and peptide-bond synthesis on native or reconstituted 70S ribosomes in vitro. Probably functions indirectly by altering the affinity of the ribosome for aminoacyl-tRNA, thus increasing their reactivity as acceptors for peptidyl transferase.
  Evidence for the pathway: by sequence model
